# leu Operon leader peptide (leu operon leader peptide, leuL, UniProt P0AD79)

Organism: Escherichia coli K-12

## Function
Involved in control of the biosynthesis of leucine.

## Reactions it takes part in
Leu operon leader peptide => leu Operon leader peptide